# MtaR regulon

Organism: Streptococcus dysgalactiae subsp. equisimilis GGS_124
Source: RegPrecise 3
Regulator type: Transcription factor
Regulation mode: repressor
Size: 5 genes in 2 operons
Method: comparative genomics reconstruction; positions are relative to the first gene's start codon

Regulated operons:
- metQ. Site: TATAGTTTTTAACTATA at -100 (score 6.3). Genes: metQ (SDEG_0382): Methionine ABC transporter, substrate-binding protein.
- metQ-hmrB-metN-metP. Site: TATAGTTTTAAACTATA at -102 (score 6.5). Genes: metQ (SDEG_0383): Methionine ABC transporter, substrate-binding protein; hmrB (SDEG_0384): N-acyl-L-amino acid amidohydrolase (EC 3.5.1.14); metN (SDEG_0385): Methionine ABC transporter, ATP-binding protein; metP (SDEG_0386): Methionine ABC transporter, permease protein.

Biological process: Methionine metabolism
Effector: Homocysteine
Regulator family: LysR
Regulator locus tag: SDEG_1187
Regulog: MtaR - Streptococcaceae
